# 6,7-dimethyl-8-ribityllumazine synthase
EC 2.5.1.78
Class: Transferases > Transferring alkyl or aryl groups, other than methyl groups > Transferring alkyl or aryl groups, other than methyl groups (only sub-subclass identified to date)
Systematic name: 5-amino-6-(D-ribitylamino)uracil butanedionetransferase
Also called: lumazine synthase; 6,7-dimethyl-8-ribityllumazine synthase 2; 6,7-dimethyl-8-ribityllumazine synthase 1; lumazine synthase 2; lumazine synthase 1; type I lumazine synthase; type II lumazine synthase; RIB4; MJ0303; RibH; Pbls; MbtLS; RibH1 protein; RibH2 protein; RibH1; RibH2

## Reaction
  1-deoxy-L-glycero-tetrulose 4-phosphate + 5-amino-6-(D-ribitylamino)uracil = 6,7-dimethyl-8-(D-ribityl)lumazine + 2 H2O + phosphate

## Reactions in KEGG
  5-Amino-6-(1-D-ribitylamino)uracil + L-3,4-Dihydroxybutan-2-one 4-phosphate <=> 6,7-Dimethyl-8-(D-ribityl)lumazine + 2 H2O + Orthophosphate (R04457)

## Substrates
  1-deoxy-L-glycero-tetrulose 4-phosphate; 5-amino-6-(D-ribitylamino)uracil

## Products
  6,7-dimethyl-8-(D-ribityl)lumazine; H2O; phosphate

## Pathways
  Riboflavin metabolism (map00740)
  Metabolic pathways (map01100)
  Biosynthesis of secondary metabolites (map01110)

## Comment
  Involved in riboflavin biosynthesis.

## Orthologs
  6,7-dimethyl-8-ribityllumazine synthase (ribH, RIB4, K00794): budding yeast RIB4; Arabidopsis COS1; E. coli ribE

## History
  EC 2.5.1.78 created 2010

## References
  Kis K et al. Biosynthesis of riboflavin. Studies on the reaction mechanism of 6,7-dimethyl-8-ribityllumazine synthase. Biochemistry 34:2883-92 (1995) PMID:7893702
  Garcia-Ramirez JJ et al. The Saccharomyces cerevisiae RIB4 gene codes for 6,7-dimethyl-8-ribityllumazine synthase involved in riboflavin biosynthesis. Molecular characterization of the gene and purification of the encoded protein. J Biol Chem 270:23801-7 (1995) PMID:7559556
  Bacher A et al. Biosynthesis of riboflavin: structure and mechanism of lumazine synthase. Biochem Soc Trans 24:89-94 (1996) PMID:8674771
  Mortl S et al. Biosynthesis of riboflavin. Lumazine synthase of Escherichia coli. J Biol Chem 271:33201-7 (1996) PMID:8969176
  Bacher A et al. Biosynthesis of riboflavin: lumazine synthase and riboflavin synthase. Methods Enzymol 280:389-99 (1997) PMID:9211334
  Goldbaum FA et al. The 18-kDa cytoplasmic protein of Brucella species --an antigen useful for diagnosis--is a lumazine synthase. J Med Microbiol 48:833-9 (1999) PMID:10482294
  Jordan DB et al. Plant riboflavin biosynthesis. Cloning, chloroplast localization, expression, purification, and partial characterization of spinach lumazine synthase. J Biol Chem 274:22114-21 (1999) PMID:10419541
  Zhang X et al. X-ray structure analysis and crystallographic refinement of lumazine synthase from the hyperthermophile Aquifex aeolicus at 1.6 A resolution: determinants of thermostability revealed from structural comparisons. J Mol Biol 306:1099-114 (2001) PMID:11237620
  Fischer M et al. Biosynthesis of riboflavin: 6,7-dimethyl-8-ribityllumazine synthase of Schizosaccharomyces pombe. Eur J Biochem 269:519-26 (2002) PMID:11856310
  Cushman M et al. Design, synthesis, and evaluation of 6-carboxyalkyl and 6-phosphonoxyalkyl derivatives of 7-oxo-8-ribitylaminolumazines as inhibitors of riboflavin synthase and lumazine synthase. J Org Chem 67:5807-16 (2002) PMID:12153285
  Haase I et al. Biosynthesis of riboflavin in archaea. 6,7-dimethyl-8-ribityllumazine synthase of Methanococcus jannaschii. Eur J Biochem 270:1025-32 (2003) PMID:12603336
  Morgunova E et al. Crystal structure of lumazine synthase from Mycobacterium tuberculosis as a target for rational drug design: binding mode of a new class of purinetrione inhibitors. Biochemistry 44:2746-58 (2005) PMID:15723519
  Morgunova E et al. Lumazine synthase from Candida albicans as an anti-fungal target enzyme: structural and biochemical basis for drug design. J Biol Chem 282:17231-41 (2007) PMID:17446177
